MNXR119626: reaction in the MetaNetX namespace

Reaction: D-erythro-D-gluco-octose alpha-1,8-bisphosphate (MNXM148181) + H2O (WATER) = D-erythro-alpha-D-gluco-octopyranose1-phosphate (MNXM148182) + phosphate (MNXM9)
Mass and charge balanced.
Compounds:
- D-erythro-D-gluco-octose alpha-1,8-bisphosphate (MNXM148181; metacycM:CPD-17017), C8H14O14P2, charge -4, SMILES O=P([O-])([O-])OC[C@@H](O)[C@@H](O)C1O[C@H](OP(=O)([O-])[O-])[C@H](O)[C@@H](O)[C@@H]1O
- H2O (WATER; mnx:WATER), H2O, charge 0, SMILES [H]O[H]
- D-erythro-alpha-D-gluco-octopyranose1-phosphate (MNXM148182; metacycM:CPD-17018), C8H15O11P, charge -2, SMILES O=P([O-])([O-])O[C@H]1OC([C@H](O)[C@H](O)CO)[C@@H](O)[C@H](O)[C@H]1O
- phosphate (MNXM9; chebi:43474), HO4P, charge -2, SMILES [H]OP(=O)([O-])[O-]
EC numbers: 3.1.3

The same reaction in each source database:
- MetaCyc RXN-15794: D-erythro-D-gluco-octose alpha-1,8-bisphosphate + H2O => D-erythro-alpha-D-gluco-octopyranose1-phosphate + phosphate
- ModelSEED rxn41066: H2O + D-erythro-D-gluco-octose alpha-1,8-bisphosphate = Phosphate + D-erythro-D-gluco-octose alpha-1-phosphate
